FPR2 (formyl peptide receptor 2)
Signalling relations curated in SPIKE. Organism: Homo sapiens.

Member of: Rhodopsin-gamma (family)
Upstream: ANXA1 activates (+) FPR2 by physical interaction [Cattaneo 2010, PMID 21042851]
Upstream: Humanin activates (+) FPR2 by physical interaction [Cattaneo 2010, PMID 21042851]